CV 6504
organism not stated, Comparative Toxicogenomics Database, MeSH C067513

CV 6504 results in decreased activity of:
- TBXAS1 (PMID 1847762)
